Drug: Difloxacin hydrochloride (USAN)
KEGG drug D03810

[Properties]
  Formula: C21H19F2N3O3. HCl
  Exact mass: 435.1161
  Mol weight: 435.85

[Efficacy]
  Antibacterial, Nucleic acid biosynthesis inhibitor

[Targets]
  DNA gyrase

[Class]
  Antibacterial
  DG01550  Quinolone
  DG01549  Fluoroquinolone

[Classification]
  Drug groups > Antibacterial > DG01550  Quinolone > DG01549  Fluoroquinolone > DG01228  Difloxacin
  Antimicrobials > Antibacterials > Nucleic acid synthesis inhibitor > Fluoroquinolone

[Comment]
  Fluoroquinolones
  Chemical structure group: DG01228

[Cross-references]
  CAS: 91296-86-5
  PubChem: 17397898
  ChEBI: 201832
  LigandBox: D03810
